Possible Homo sapiens genes, matched automatically to the figure's text: KLHL27, MVK, PMVK, RHOA, SQLE, LSS, TM7SF2, NSDHL, HSD17B7, REST, EBP, SC5D, DHCR7, LDLR

Caption: The SREBP-regulated mevalonate pathway and its regulation. Schematic representation summarizing the SREBP-2-regulated mevalonate pathway and key enzymes for synthesis from acetyl-CoA to cholesterol and its products. Multiple signaling pathways such as p53, Akt, and androgen can regulate SREBP-2 activation. Several regulatory feedback mechanisms exist for different enzymes by various signals and mevalonate metabolites, such as cholesterol, IPP (Isopentenylpyrophosphate) and FPP (farnesylpyrophosphate). ACAT, acyl CoA-cholesterol acyltransferase; HMGCSm HMG-CoA synthase; HMGCR, HMG-CoA reductase; MVK, mevalonate kinase; MVD, HMG-CoA synthase; PMVK, phosphomevalonate kinase; IDI, isopentenyl diphosphate isomerase; FPPS, farnesylpyrophosphate synthase; SQS, squalene synthase; SQLE, squalene epoxidase; LSS, lanosterol synthase; CYP51A, lanosterol-14α demethylase; TM7SF2, steroid 14 reductase; SC4MOL, 4 methyl sterol oxidase; NSDHL, C3 sterol dehydrogenase; HSD17B7, 3-ketoreductase, EBP, phenylalkylamine Ca2+ antagonist binding protein; SC5D, sterol-C5-desaturase; DHCR7, 7-dehydrocholesterol reductase; DHCR24, 24-dihydrocholesterol reductase; LDLR, low-density lipoprotein receptors; GGPP, geranylgeranylpyrophosphate; AMPK, adenosine monophosphate-activated protein kinase; PPARγ, peroxisome proliferators-activated receptor γ; INSIG, insulin-induced gene protein; LXR, Liver X receptor; REST, RE1-silencing transcription factor.
Paper: Targeting SREBP-2-Regulated Mevalonate Metabolism for Cancer Therapy. Linyuan Xue, et al. Front Oncol. 2020;10:1510. PMC7472741, F2
Pathway figure: SREBP-regulated mevalonate pathway and its regulation
